Ortholog: multidrug efflux pump
KEGG ortholog K21134
Symbol: triC

Functional classification:
  KEGG Orthology (KO) > Brite Hierarchies > Protein families: signaling and cellular processes > Transporters
  Transporters > Other transporters > Electrochemical potential-driven transporters

Genes in model organisms:
  Pseudomonas aeruginosa PAO1: PA0158

Cross-references:
  COG: COG0841
  TC: 2.A.6.2.27

References:
  Mima T et al. Identification and characterization of TriABC-OpmH, a triclosan efflux pump of Pseudomonas aeruginosa requiring two membrane fusion proteins. J Bacteriol 189:7600-9 (2007) doi:10.1128/JB.00850-07
